Signaling pathway leading to signal transducer and activator of transcription (STAT)-3 activation (see text for definitions of abbreviations)
Signal Transducer and Activator of Transcription-3, Inflammation, and Cancer. Bharat B. Aggarwal, et al. Ann N Y Acad Sci. ;1171:59-76. PMC3141289, Figure 1

Text mining of the figure suggests these Homo sapiens genes: CNTF, EGF, TGFA, EGFR, STAT3
